OptFlux repository model iMF721: L-lysine biosynthesis I
Organism: an organism that the file does not name
1 reaction and 2 genes.
The model file names no subsystems; reactions are grouped by the subsystem or pathway that their identifiers have in BiGG, VMH, KEGG or MetaCyc, so a group may be only a fragment of its pathway.

reaction | equation | compartment | EC | gene rule | PMID
L-Aspartate-4-semialdehyde hydro-lyase (adding pyruvate and | Pyruvate + L-Aspartate4-semialdehyde -> 2 H2O + H+ + Dihydrodipicolinate | cytosol | 4.2.1.52 | (PSHAb0390) or (PSHAa0180) | -

Genes: PSHAb0390, PSHAa0180